Text mining of the figure suggests these Homo sapiens genes: SMAD2, GSDMD, COL3A1, FN1

Caption: Leonurine inhibited the activation of Smad2 phosphorylation and regulated the TGF-β/Smad2 signalling pathway, thereby the expression of proteins related to pyroptosis including Caspase 1 and GSDMD. The release of a large number of inflammatory factors like IL-1β caused cardiac fibrosis and promoted the pathological process of heart failure. TGF-β, transforming growth factor-β; TGF R1, transforming growth factor receptor 1; TGF R2, transforming growth factor receptor 2; Smad2, small mothers against decapentaplegic 2; P-Smad2, phospho-Smad2; IL-1β, Interleukin 1 beta; Caspase 1, cysteinyl aspartate specific proteinase 1; GSDMD, gasdermin-D.
Paper: Leonurine inhibits cardiomyocyte pyroptosis to attenuate cardiac fibrosis via the TGF-β/Smad2 signalling pathway. Zhaoyi Li, et al. PLoS One. 2022;17(11):e0275258. PMC9632889, F10
Pathway figure: Potential mechanism of the effects of leonurine attenuating cardiac fibrosis in heart failure
